# L-arginyl-tRNA(Arg):protein arginyltransferase
KEGG reaction R03862

[Equation]
L-Arginyl-tRNA(Arg) + Protein <=> tRNA(Arg) + L-Arginyl-protein

[Compounds]
  Protein (C00017, C2H4NO2R(C2H2NOR)n)
  tRNA(Arg) (C01636)
  L-Arginyl-tRNA(Arg) (C02163, C21H33N9O11PR(C5H8O6PR)n)
  L-Arginyl-protein (C16739, C8H16N5O3R(C2H2NOR)n)

[Substrate-product pairs]
  tRNA(Arg) / L-Arginyl-tRNA(Arg) (RC00055)
  Protein / L-Arginyl-protein (RC00064)

[Enzymes]
  arginyltransferase (EC 2.3.2.8)

[Orthologs]
  arginyl-tRNA---protein transferase (ATE1, K00685): human ATE1; budding yeast ATE1; Arabidopsis ATE2, ATE1
  arginyl-tRNA---protein transferase (ATEL1, K21419)

[Cross-references]
  RHEA: 10211
